Organism: Bacillus subtilis 168
Source: SubtiWiki functional category

Genes and their functions:
- addA (BSU_10630): DNA repair/ recombination
   product: ATP-dependent deoxyribonuclease (subunit A))
   reaction: the enzyme is functional as a heterodimer of the addA and addB subunits, that it is a rapid and processive DNA helicase, and that it catalyses DNA unwinding using one single-stranded DNA motor of 3'5' polarity located in the addA subunit [PMID 21071401]; the addB subunit contains a second putative ATP-binding pocket, but this does not contribute to the observed helicase activity and may instead be involved in the recognition of recombination hotspot sequences [PMID 21071401]; ATP + H2O => ADP + H+ + phosphate (according to UniProt)
- addB (BSU_10620): DNA repair/ recombination
   product: ATP-dependent deoxyribonuclease (subunit B))
   reaction: the enzyme is functional as a heterodimer of the addA and addB subunits, that it is a rapid and processive DNA helicase, and that it catalyses DNA unwinding using one single-stranded DNA motor of 3'5' polarity located in the addA subunit [PMID 21071401]; the addB subunit contains a second putative ATP-binding pocket, but this does not contribute to the observed helicase activity and may instead be involved in the recognition of recombination hotspot sequences [PMID 21071401]; ATP + H2O => ADP + H+ + phosphate (according to UniProt)
   cofactors: Fe-S cluster [PMID 29292548]
- bdbC (BSU_33470): oxidative folding of proteins
   product: thiol-disulfide oxidoreductase
   reaction: formation of thiol disulfide bonds in comEC and comGC (together with bdbD) [PMID 11744713]; oxidative folding of sunA (together with bdbB)
   localization: cell membrane (according to Swiss-Prot)
- bdbD (BSU_33480): oxidative folding of proteins
   product: thiol-disulfide oxidoreductase
   reaction: formation of thiol disulfide bonds in comEC and comGC (together with bdbC) [PMID 11744713]
   cofactors: Ca (2+) [PMID 19535335]
   localization: membrane, faced to the outer side of the membrane [PMID 19535335]
- coiA (BSU_11530): genetic competence
- comA (BSU_31680): regulation of genetic competence and quorum sensing
   product: two-component system response regulator
   EC: 4.4.1.19
   effectors: phosphorylation activates DNA binding; DNA-binding activity of ComA is inhibited by rapC [PMID 12950917], rapD [PMID 17227471], rapF [PMID 15968044, 22215984], rapH [PMID 17581123] and rapK [PMID 16816200]
   modification: phosphorylated by comP on an Asp residue
   localization: cytoplasm (according to Swiss-Prot)
- comC (BSU_28070): genetic competence
   product: processing protease
   reaction: processing and translocation of comGC, comGD, comGE and comGG [PMID 9723928]; Typically cleaves a -Gly-|-Phe- bond to release an N-terminal, basic peptide of 5-8 residues from type IV prepilin, and then N-methylates the new N-terminal amino group, the methyl donor being S-adenosyl-L-methionine (according to UniProt)
   localization: integral membrane protein [PMID 24164455]
- comEA (BSU_25590): genetic competence
   product: membrane DNA receptor
   reaction: stabilizes the attachment of transforming DNA at localized regions in the periplasm and then mediates uptake, probably by a Brownian ratchet mechanism [PMID 34126763]
   localization: cell membrane (integral), no distinct position [PMID 34928178, 24164455, 21278288]; localizes along the long axis of competent cells [PMID 37292776]
- comEB (BSU_25580): nucleotide scavenging
   product: dCMP deaminase
   reaction: deoxycytidylate monophosphate (dCMP) deaminase [PMID 31954084]; nucleotide scavenging protein for efficient reutilization of the products of degradation of the non-transforming strand during DNA uptake [PMID 33527432]
   localization: localizes to one or both cell poles [PMID 31954084, 21278288]
- comEC (BSU_25570): genetic competence
   product: DNA channel
   reaction: extracellular degradation of one strand of the dsDNA and uptake of the remaining ssDNA molecule [PMID 33772889]
   cofactors: Mn2+ (for nuclease activity) [PMID 33772889]
   localization: cell membrane [PMID 15661011]; localizes to one or both cell poles [PMID 34928178, 21278288]
- comER (BSU_25600): control of biofilm formation and sporulation via the phosphorelay
   product: putative pyrroline-5-carboxylate reductase
   reaction: the protein does not have significant pyrroline-5-carboxylate reductase activity and does not contribute to proline biosynthesis [PMID 28824574, 11418582]
- comFA (BSU_35470): genetic competence
   product: ATP-binding protein
   reaction: ATP + H2O => ADP + H+ + phosphate (according to UniProt); has ssDNA trsnslocase activity [PMID 35041498]
   cofactors: Zn2+ [PMID 28559293]
   modification: phosphorylated on Arg-20, Arg-186, and Arg-446 [PMID 22517742]
   localization: cell membrane [PMID 7984101]; localizes to cell poles in competent cells [PMID 16009133]; localizes to cell poles [PMID 21278288]; localizes along the long axis of competent cells [PMID 37695859]
- comFC (BSU_35450): nucleotide scavenging, control of motility
   product: ssDNA-binding protein
   modification: phosphorylated on Arg-74 [PMID 22517742]
   localization: localizes to one or both cell poles [PMID 21278288]
- comGA (BSU_24730): genetic competence
   product: traffic ATPase
   reaction: binds and transports transforming DNA; sequesters mreB during expression of [Pubmed|genetic competence] to inhibit cell elongation during escape from competence [PMID 26091431]
   modification: phosphorylated on Arg-28, Arg-71- and Arg-330 [PMID 22517742]
   localization: peripheral membrane protein [PMID 9723928]; localizes to cell poles in competent cells [PMID 16009133]; localizes to one cell pole, this depends on comEB [PMID 31954084, 21278288]
- comGB (BSU_24720): genetic competence, DNA uptake
   product: DNA transport machinery
   localization: cell membrane, polar localization [PMID 15083159, 21278288]
- comGC (BSU_24710): genetic competence
   product: major pilin
   reaction: captures extracellular DNA, pulls the bound DNA through the gap in the cell wall created during pilus biogenesis [PMID 37695859]
   localization: cell surface [PMID 9723928]; localizes to the cell membrane and the cytoplasm [PMID 21278288]; localizes to one single cell pole in the majority of the cells [PMID 21278288]; localizes along the long axis of competent cells [PMID 37292776]
- comGD (BSU_24700): genetic competence, DNA uptake
   product: minor pseudopilin
   localization: associated to the membrane via comGG [PMID 24164455]; cell surface [PMID 9723928]
- comGE (BSU_24690): genetic competence, DNA uptake
   product: minor pseudopilin
   localization: integral membrane protein [PMID 24164455]; cell surface [PMID 9723928]
- comGF (BSU_24680): genetic competence, DNA uptake
   product: DNA transport machinery
   localization: integral membrane protein [PMID 9723928]
- comGG (BSU_24670): genetic competence, DNA uptake
   product: minor pseudopilin
   localization: cell surface [PMID 9723928]
- comK (BSU_10420): regulation of genetic competence and DNA uptake
   product: competence transcription factor (CTF)
   modification: phosphorylated on Arg-65, Arg-157, Arg-161, Arg-165, Arg-186, and Arg-191 [PMID 22517742]
- comN (BSU_27660): regulation of competence and DNA uptake
   product: post-transcriptional regulator of comE expression
   reaction: post-transcriptional control of comEA expression [PMID 19028902]; promotes the accumulation of its target comEA mRNA to septal and polar sites [PMID 22582279]; required for oriC placement during spore development [PMID 27059541]
   localization: localizes to the division site and cell poles in a DivIVA dependent fashion [PMID 22582279]
- comP (BSU_31690): regulation of genetic competence and quorum sensing
   product: two-component sensor kinase
   reaction: autophosphorylation; phosphorylation of comA when bound to comX; ATP + protein L-histidine => ADP + protein N-phospho-L-histidine (according to UniProt)
   effectors: comX (extracellular)
   modification: autophosphorylation on a His residue
   localization: cell membrane [PMID 18763711]
- comQ (BSU_31710): regulation of quorum sensing
   product: prenyltransferase
   reaction: prenylation of comX on W-53 [PMID 22878193]
   localization: cell membrane (according to UniProt)
- comS (BSU_03500): control of ComK degradation
   product: antiadaptor protein (anti-MecA)
- comX (BSU_31700): Quorum sensing
   product: competence pheromone precursor
   modification: is synthesized as an inactive precursor, cleaved, and modified (prenylated) on W53 by comQ prior to excretion [PMID 28326143, 22878193]; ComX is degraded by subtilisin [PMID 29449835]
   localization: secreted (according to Swiss-Prot)
- comZ (BSU_11310): compentence
- dprA (BSU_16110): DNA repair/ recombination
   product: recombination mediator protein
   reaction: binds ssDNA, promotes displacement of ssbA and ssbB from ssDNA [PMID 23779106]; provides recA access to ssDNA during chromosomal transformation (together with recO) [PMID 22373918]; recA-ATP in concert with dprA and ssbA catalyzes DNA strand exchange, with ssbB as an accessory factor [PMID 25138221]; the ssbA-dprA mediator loads recA onto any fragmented linear SPP1 ssDNA [PMID 31876108]; anneals ssbA- or ssbB-coated complementary strands of transfecting SPP1 phage DNA, yielding tailed SPP1 duplex intermediates [PMID 31876108]; dprA, recO or viral single strand annealing G35P protein, may catalyze the annealing of complete linear phage genomes with redundant regions at the ends of the molecule, alone or with the help of an exonuclease, to produce a circular unit-length duplex viral genome ready to initiate replication [PMID 31876108]
   localization: transiently localizes to the cell pole, and co-localizes with the DNA uptake machinery [PMID 17630974]
- hag (BSU_35360): motility and chemotaxis
   product: flagellin protein
   localization: extracellular (no signal peptide), major component of the secretome [PMID 18957862]; membrane [PMID 18763711]
- kre (BSU_14020): control of ComK accumulation and of bistable competence gene expression
   product: ComK repressor
   reaction: stimulates comK mRNA degradation [PMID 26110430]; controls stability of several mRNAs (see Kre regulon) [PMID 26110430]
   localization: cytoplasm [PMID 26110430]
- mecA (BSU_11520): control of comK degradation, regulation of competence
   product: adaptor protein
   reaction: recruits protein for degradation by clpC-clpP [PMID 12598648]; inhibits transcription activation of spo0A-P (in complex with clpC) [PMID 29446505]
- med (BSU_11300): regulation of competence
   product: positive regulator of comK
   reaction: stimulates kinD-dependent phosphorylation of spo0A [PMID 21622736]
   localization: cell surface [PMID 12036071]
- motB (BSU_13680): Motility and chemotaxis
   product: flagellar stator subunit
   modification: protonation of Asp-24 is essential for torque generation [PMID 23888912, 9573160]
   localization: anchored to the cell wall, extending through the cell membrane [PMID 29196522]
- nin (BSU_03420): genetic transformation, DNA uptake
   product: inhibitor of the DNA degrading activity of nucA
   modification: phosphorylated on Arg-96 [PMID 22517742]
   localization: cell membrane (according to UniProt)
- nucA (BSU_03430): genetic transformation, DNA uptake
   product: membrane-associated nuclease
   localization: integral membrane protein [PMID 11359569]
- oppA (BSU_11430): initiation of sporulation, competence development
   product: oligopeptide ABC transporter (binding protein)
   reaction: required for the uptake of quorum sensing peptides such as phrH [PMID 21908671]
   modification: phosphorylation on (Tyr-301 OR Tyr-303) AND Thr-470 [PMID 17218307]
   localization: attached to the cell membrane (via oppB-oppC) [PMID 10092453]; at the outer side of the cell: extracellular (signal peptide) [PMID 18957862],  lipid modification as retention signal [PMID 18763711]
- oppB (BSU_11440): initiation of sporulation, competence development
   product: oligopeptide ABC transporter (permease)
   reaction: required for the uptake of quorum sensing peptides such as phrH [PMID 21908671]
   localization: cell membrane [PMID 10092453, 18763711]
- oppC (BSU_11450): initiation of sporulation, competence development
   product: oligopeptide ABC transporter (permease)
   reaction: required for the uptake of quorum sensing peptides such as phrH [PMID 21908671]
   localization: cell membrane [PMID 10092453]
- oppD (BSU_11460): initiation of sporulation, competence development
   product: oligopeptide ABC transporter (ATP-binding protein)
   reaction: required for the uptake of quorum sensing peptides such as phrH [PMID 21908671]
   localization: attached to the cell membrane (via oppB-oppC) [PMID 10092453]
- oppF (BSU_11470): initiation of sporulation, competence development
   product: oligopeptide ABC transporter (ATP-binding protein)
   reaction: required for the uptake of quorum sensing peptides such as phrH [PMID 21908671]
   localization: attached to the cell membrane (via oppB-oppC) [PMID 10092453]
- phrC (BSU_03780): control of ComA activity
   product: phosphatase (RapC) regulator / competence and sporulation stimulating factor (CSF)
   reaction: binds to rapC, this results in the inability of rapC to interact with comA [PMID 12950917]
- phrF (BSU_37470): control of ComA activity
   product: phosphatase (RapF) regulator
   reaction: binds to rapF, this results in the inability of rapF to interact with comA [PMID 15968044]
- phrK (BSU_18920): control of comA activity
   product: phosphatase (rapK) regulator
   reaction: inhibits rapK activity [PMID 16816200]
- pnpA (BSU_16690): DNA repair, competence development, RNA degradation
   product: polynucleotide phosphorylase (PNPase)
   EC: 2.7.7.8
   reaction: 3'-5' exoribonuclease, RNase; PNPase degrades the trp mRNA from RNA-TRAP complex; degradation of the slrA mRNA from the 3' end, through the rho-dependent terminator [PMID 26857544]; involved in double-strand break (DSB) repair via homologous recombination (HR) or non-homologous end-joining (NHEJ) [PMID 21859751]; degrades ssDNA (3' - 5') (stimulated by recA, inhibited by ssbA) [PMID 21859751]; can polymerize ssDNA at a free 3' OH end, stimulated by recN [PMID 21859751]; phosphate + RNA(n+1) => ribonucleoside 5'-diphosphate + RNA(n) (according to UniProt)
   localization: cytoplasm (homogeneous) [PMID 27708634]
- radC (BSU_28040): DNA repair
   product: probable DNA repair protein
   modification: phosphorylated on Arg-59 [PMID 22517742]
   localization: cytoplasm (Homogeneous) [PMID 16479537]
- rapC (BSU_03770): control of comA activity
   product: response regulator aspartate phosphatase
   reaction: control of comA activity [PMID 12950917]
   effectors: binding of phrC to rapC prevents it from binding comA [PMID 12950917]
- rapD (BSU_36380): control of comA-dependent gene expression
   product: response regulator aspartate phosphatase
   reaction: control of comA-dependent gene expression [PMID 17227471]
- rapF (BSU_37460): control of comA activity
   product: response regulator aspartate phosphatase
   reaction: control of comA activity [PMID 15968044]
   effectors: binding of phrF to rapF results in a conformational change of rapF and prevents it from binding comA [PMID 15968044, 22215984]
- rapK (BSU_18910): control of comA activity
   product: response regulator aspartate phosphatase
   reaction: control of comA activity [PMID 16816200]
   effectors: binding of phrK inhibits RapK activity [PMID 16816200]
- recA (BSU_16940): DNA repair/ recombination
   product: multifunctional protein involved in homologous recombination and DNA repair (lexA-autocleavage)
   reaction: RecA stimulates ssDNA phosphorylase activity of pnpA [PMID 21859751]; RecA-ATP in concert with dprA and ssbA catalyzes DNA strand exchange, with ssbB as an accessory factor [PMID 25138221]; RecA-dATP catalyzes strand exchange even in the absence of the accessory factors [PMID 25138221]; protects sporulating cells from DNA damage [PMID 26930481]; contributes to transfection with naked phage DNA [PMID 31876108]; recA polymerized on tailed SPP1 duplex intermediates invades a homologous region in another incomplete molecule, and in concert with recD2 helicase, reconstitutes a complete linear phage genome with redundant regions at the ends of the molecule [PMID 31876108]
   effectors: recO and dprA provide recA access to ssDNA during chromosomal transformation [PMID 22373918]; interaction with disA inhibits recA filament growth and recA-mediated DNA strand exchange [PMID 30916351]
   modification: phosphorylated on Arg-58 [PMID 22517742]; phosphorylated on Ser-2 [PMID 20509597] by yabT [PMID 23634894]
   localization: colocalizes to the replisome in response to endogenous and exogenous DNA damage and in response to damage-independent fork arrest (formation of DNA repair centers), repair center formation depends on recO and recR, and is facilitated by recF and ssbA [PMID 24891441]; Nucleoid (Mid-cell) [PMID 16479537]; localizes to one cell pole [PMID 21278288]; co-localizes with the DNA uptake machinery [PMID 17630974]; forms a transient, mobile focus associated with the chromosome during spore development [PMID 23634894]
- rok (BSU_14240): control of genome organization, silencing of horizontally acquired genes
   product: chromosomal loop anchor
   reaction: binds to extended regions of the B. subtilis genome that are characterized by a high A+T content and are known or believed to have been acquired by horizontal gene transfer [PMID 21085634]
   effectors: activity is modulated by interaction with dnaA [PMID 27902860]
- sbcC (BSU_10650): DNA inter-strand cross-link repair
   product: DNA exonuclease
   localization: Nucleoid (Mid-cell) [PMID 16479537]
- sbcD (BSU_10640): unknown
   product: exonuclease SbcD homolog
   localization: Cytoplasm (Homogeneous) [PMID 16479537]
- ssbB (BSU_36310): required for efficient genetic transformation
   product: single-strand DNA-binding protein
   reaction: binds and protects internalized foreign ssDNA [PMID 22373918]; RecA-ATP in concert with dprA and ssbA catalyzes DNA strand exchange, with ssbB as an accessory factor [PMID 25138221]
   effectors: phosphorylation strongly increases DNA-binding activity [PMID 16549871]
   modification: phosphorylated on Arg-55 [PMID 22517742]; phosphorylated on Tyr by ptkA, dephosphorylated by ptpZ [PMID 16549871]
   localization: localizes to cell poles in competent cells [PMID 16009133]; localizes to the DNA entry pole during transformation [PMID 22373918]; transiently localizes to the cell pole, and co-localizes with the DNA uptake machinery [PMID 17630974]
- yhfW (BSU_10390): unknown
   cofactors: Fe-S cluster [PMID 29292548]
- yhxC (BSU_10400): unknown
- yidC2 (BSU_23890): membrane insertion of proteins and protein secretion
   product: Sec-independent membrane protein translocase
   localization: membrane [PMID 22864117]
- yvcJ (BSU_34770): required for the expression of late competence genes
   product: GTPase
   reaction: binds and hydrolyzes nucleotides, required for the expression of late competence genes (comK, comS) [PMID 19074378]
   localization: can be localized in the cell either as a helical-like pattern or as foci close to the poles and the septa depending on growth phase and on growth medium [PMID 21709426]

The category is: Genetic competence

Parent categories: Lifestyles > Exponential and early post-exponential lifestyles
